Reaction: Isopimara-7,15-diene <=> Isopimaradienol
KEGG reaction R09112

## Equation
Isopimara-7,15-diene <=> Isopimaradienol

## Compounds
Isopimara-7,15-diene (C18211, C20H32)
Isopimaradienol (C18221, C20H32O)

## Substrate-product pairs
Isopimara-7,15-diene / Isopimaradienol (RC00257)

## Pathways
Diterpenoid biosynthesis (map00904)
Biosynthesis of secondary metabolites (map01110)

## Enzymes
(EC 1.14.13.-)

## Comment
incomplete reaction
